ModelSEED biochemistry: compounds

ganglioside GM1alpha (cpd38157): formula C41H66N3O31R2, charge -1; SMILES *C(=O)N[C@@H](CO[C@@H]1O[C@H](CO)[C@@H](O[C@@H]2O[C@H](CO)[C@H](O[C@@H]3O[C@H](CO[C@]4(C(=O)[O-])C[C@H](O)[C@@H](NC(C)=O)[C@H]([C@H](O)[C@H](O)CO)O4)[C@H](O)[C@H](O[C@@H]4O[C@H](CO)[C@H](O)[C@H](O)[C@H]4O)[C@H]3NC(C)=O)[C@H](O)[C@H]2O)[C@H](O)[C@H]1O)[C@@H](*)O; synonyms GM1alpha(1-); beta-D-Gal-(1->3)-[alpha-NeuAc-(2->3)]-beta-D-GalNAc-(1->4)-beta-D-Gal-(1->4)-beta-D-Glc-(1<->1')-Cer(1-); ChEBI 142049; reaction: CMP-N-acetylneuraminate + ganglioside GA1 <=> CMP + H+ + ganglioside GM1alpha (rxn54332)
equisetin (cpd38159): formula C22H30NO4, charge -1; SMILES C/C=C/[C@@H]1C=C[C@@H]2C[C@H](C)CC[C@H]2[C@]1(C)/C([O-])=C1\C(=O)[C@H](CO)N(C)C1=O; InChIKey QNQBPPQLRODXET-HMHJLHGTSA-M; synonyms (Z)-{(1S,2R,4aS,6R,8aR)-1,6-dimethyl-2-[(1E)-prop-1-en-1-yl]-1,2,4a,5,6,7,8,8a-octahydronaphthalen-1-yl}[(5S)-5-(hydroxymethyl)-1-methyl-2,4-dioxopyrrolidin-3-ylidene]methanolate; ChEBI 142060; reaction: S-Adenosyl-L-methionine + trichosetin <=> S-Adenosyl-homocysteine + H+ + equisetin (rxn54331)
ganglioside GT1balpha (cpd38161): formula C63H98N5O47R2, charge -3; SMILES *C(=O)N[C@@H](CO[C@@H]1O[C@H](CO)[C@@H](O[C@@H]2O[C@H](CO)[C@H](O[C@@H]3O[C@H](CO[C@]4(C(=O)[O-])C[C@H](O)[C@@H](NC(C)=O)[C@H]([C@H](O)[C@H](O)CO)O4)[C@H](O)[C@H](O[C@@H]4O[C@H](CO)[C@H](O)[C@H](O)[C@H]4O)[C@H]3NC(C)=O)[C@H](O[C@]3(C(=O)[O-])C[C@H](O)[C@@H](NC(C)=O)[C@H]([C@H](O)[C@@H](CO)O[C@]4(C(=O)[O-])C[C@H](O)[C@@H](NC(C)=O)[C@H]([C@H](O)[C@H](O)CO)O4)O3)[C@H]2O)[C@H](O)[C@H]1O)[C@@H](*)O; synonyms GT1balpha(3-); beta-D-Gal-(1->3)-[alpha-NeuAc-(2->6)]-beta-GalNAc-(1->4)-[alpha-NeuAc-(2->8)-alpha-NeuAc-(2->3)]-beta-D-Gal-(1->4)-beta-D-Glc-(1<->1')-Cer(3-); ChEBI 142069; reaction: CMP-N-acetylneuraminate + ganglioside GD1b <=> CMP + H+ + ganglioside GT1balpha (rxn54333)
2beta-hydroxy-5-epi-aristolochene (cpd38162): formula C15H24O, charge 0; SMILES C=C(C)[C@@H]1CC=C2C[C@H](O)C[C@@H](C)[C@@]2(C)C1; InChIKey XDDXSIZQZMVBQB-QHSBEEBCSA-N; synonyms (2R,4R,4aR,6R)-4,4a-dimethyl-6-(prop-1-en-2-yl)-1,2,3,4,4a,5,6,7-octahydronaphthalen-2-ol; (2R,4R,5R,7R)-eremophila-9(10),11(12)-dien-2-ol; epiaristolochen-2beta-ol; ChEBI 142082; reaction: O2 + 5-Epiaristolochene + reduced [NADPH--hemoprotein reductase] <=> H2O + H+ + 2beta-hydroxy-5-epi-aristolochene + oxidized [NADPH--hemoprotein reductase] (rxn54337)
4-epi-eremophilene-2beta-ol (cpd38163): formula C15H24O, charge 0; SMILES C=C(C)[C@@H]1CCC2=C[C@H](O)C[C@@H](C)[C@@]2(C)C1; InChIKey GFNWRKNVTHDNPV-QHSBEEBCSA-N; synonyms (2R,4R,4aR,6R)-4,4a-dimethyl-6-(prop-1-en-2-yl)-2,3,4,4a,5,6,7,8-octahydronaphthalen-2-ol; 2beta(OH)EE; ChEBI 142084; reaction: O2 + (-)-4-epieremophilene + reduced [NADPH--hemoprotein reductase] <=> H2O + H+ + 4-epi-eremophilene-2beta-ol + oxidized [NADPH--hemoprotein reductase] (rxn54338)
a 1,2-saturated acyl-CoA (cpd38164): formula C23H33N7O17P3RS, charge -4; SMILES *CC(=O)SCCNC(=O)CCNC(=O)[C@H](O)C(C)(C)COP(=O)([O-])OP(=O)([O-])OC[C@H]1O[C@@H](n2cnc3c(N)ncnc32)[C@H](O)[C@@H]1OP(=O)([O-])[O-]; synonyms 1,2-saturated acyl-CoA(4-); ChEBI 142092; reaction: H2O + a 1,2-saturated acyl-CoA + an acyl-CoA <=> 2 CoA + H+ + CPD-19853 (rxn54001)
a purine 2'-deoxyribonucleoside 5'-phosphate (cpd38168): formula C10H11N4O6PR2, charge -1; SMILES *C1=[NH+]C(=*)c2ncn([C@H]3C[C@H](O)[C@@H](COP(=O)([O-])[O-])O3)c2N1; synonyms 2'-deoxy-purine ribonucleoside 5'-phosphate(2-); 2'-deoxypurine ribonucleoside 5'-phosphate(2-); ChEBI 142198; reaction: H2O + a purine 2'-deoxyribonucleoside 5'-phosphate <=> deoxyribose-5-phosphate + a purine nucleobase (rxn53082)
a pyrimidine 2'-deoxyribonucleoside 5'-phosphate (cpd38169): formula C9H9N2O6PR4, charge -1; SMILES *C1=[NH+]C(=*)N([C@H]2C[C@H](O)[C@@H](COP(=O)([O-])[O-])O2)C(*)=C1*; ChEBI 142209; reaction: H2O + a pyrimidine 2'-deoxyribonucleoside 5'-phosphate <=> deoxyribose-5-phosphate + a pyrimidine nucleobase (rxn54360)
beta-D-galacturonosyl di-trans,nona-cis-dodecaprenyl phosphate (cpd38170): formula C66H105O10P, charge -2; SMILES CC(C)=CCC/C(C)=C/CC/C(C)=C/CC/C(C)=C\CC/C(C)=C\CC/C(C)=C\CC/C(C)=C\CC/C(C)=C\CC/C(C)=C\CC/C(C)=C\CC/C(C)=C\CC/C(C)=C\COP(=O)([O-])O[C@@H]1O[C@H](C(=O)[O-])[C@H](O)[C@H](O)[C@H]1O; InChIKey KNRKMSRCMYRVRK-MXOBNJFFSA-L; synonyms 1-O-({[(2Z,6Z,10Z,14Z,18Z,22Z,26Z,30Z,34Z,38E,42E)-3,7,11,15,19,23,27,31,35,39,43,47-dodecamethyloctatetraconta-2,6,10,14,18,22,26,30,34,38,42,46-dodecaen-1-yl]oxy}phosphinato)-beta-D-galactopyranuronate; beta-D-galactosiduronyl ditrans,polycis-dodecaprenyl phosphate dianion; beta-D-galactosiduronyl ditrans,polycis-dodecaprenyl phosphate(2-); beta-D-galacturonosyl di-trans,nona-cis-dodecaprenyl phosphate dianion; beta-D-galacturonosyl di-trans,nona-cis-dodecaprenyl phosphate(2-); ditrans,polycis-dodecaprenyloxy(hydroxy)phosphoryl beta-D-galactosiduronic acid dianion; ChEBI 142217; reaction: UDPgalacturonate + di-trans,nona-cis-dodecaprenyl phosphate <=> UDP + beta-D-galacturonosyl di-trans,nona-cis-dodecaprenyl phosphate (rxn49731)
all-trans-3,4-didehydro-13,14-dihydroretinol (cpd38171): formula C20H30O, charge 0; SMILES CC1=C(/C=C/C(C)=C/C=C/C(C)CCO)C(C)(C)CC=C1; InChIKey HRIZQYUEJYDJLD-HRYGCDPOSA-N; synonyms (4E,6E,8E)-3,7-dimethyl-9-(2,6,6-trimethylcyclohexa-1,3-dien-1-yl)nona-4,6,8-trien-1-ol; 3,4-didehydro-13,14-dihydroretinol; ChEBI 142226; reaction: Sulfur-Acceptors + all-trans-3,4-didehydro-13,14-dihydroretinol <=> 2 H+ + Donor-H2 + all-trans-3,4-didehydroretinol (rxn54346)
Se-L-selenocysteine-S-L-cysteine residue (cpd38172): formula C6H9N2O2R4SSe, charge 1; SMILES *N[C@@H](CS[Se]C[C@H]([NH2+]*)C(*)=O)C(*)=O; ChEBI 142235
(13Z)-docosenamide (cpd38173): formula C22H43NO, charge 0; SMILES CCCCCCCC/C=C\CCCCCCCCCCCC(N)=O; InChIKey UAUDZVJPLUQNMU-KTKRTIGZSA-N; synonyms (13Z)-13-docosenamide; (13Z)-docos-13-enamide; (Z)-13-docosenamide; (Z)-docos-13-enamide; Adogen 58; cis-13-docosenamide; erucamide; erucic acid amide; MetaCyc CPD-23010; ChEBI 142245; reaction: H2O + (13Z)-docosenamide => NH3 + Erucic acid (rxn55381)
di-trans,nona-cis-dodecaprenyl phosphate (cpd38174): formula C60H97O4P, charge -2; SMILES CC(C)=CCC/C(C)=C/CC/C(C)=C/CC/C(C)=C\CC/C(C)=C\CC/C(C)=C\CC/C(C)=C\CC/C(C)=C\CC/C(C)=C\CC/C(C)=C\CC/C(C)=C\CC/C(C)=C\COP(=O)([O-])[O-]; InChIKey SESCGLQZDCBQBB-VAWIHWGVSA-L; synonyms (2Z,6Z,10Z,14Z,18Z,22Z,26Z,30Z,34Z,38E,42E)-3,7,11,15,19,23,27,31,35,39,43,47-dodecamethyloctatetraconta-2,6,10,14,18,22,26,30,34,38,42,46-dodecaen-1-yl phosphate; di-trans,nona-cis-dodecaprenyl phosphate(2-); di-trans,poly-cis-dodecaprenyl phosphate(2-); ChEBI 142345; reaction: UDPgalacturonate + di-trans,nona-cis-dodecaprenyl phosphate <=> UDP + beta-D-galacturonosyl di-trans,nona-cis-dodecaprenyl phosphate (rxn49731)
a purine 2'-deoxy-D-ribonucleoside (cpd38176): formula C10H12N4O3R2, charge 1; SMILES *C1=[NH+]C(=*)c2ncn([C@H]3C[C@H](O)[C@@H](CO)O3)c2N1; ChEBI 142361; reaction: Phosphate + a purine 2'-deoxy-D-ribonucleoside <=> deoxyribose-1-phosphate + a purine nucleobase (rxn50507)
3-O-[(D-ribitylphospho)2-3-N-acetyl-beta-D-galactosaminyl-(1->3)-N-acetyl-beta-D-glucosaminyl-(1->4)-O-6-phospho-alpha-D-mannosyl]-L-serine residue (cpd38179): formula C35H61N3O34P3R2, charge -3; SMILES *[NH2+][C@@H](CO[C@H]1O[C@H](COP(=O)([O-])[O-])[C@@H](O[C@@H]2O[C@H](CO)[C@@H](O)[C@H](O[C@@H]3O[C@H](CO)[C@H](O)[C@H](OP(=O)([O-])OC[C@@H](O)[C@@H](O)[C@@H](O)COP(=O)([O-])OC[C@@H](O)[C@@H](O)[C@@H](O)CO)[C@H]3NC(C)=O)[C@H]2NC(C)=O)[C@H](O)[C@@H]1O)C(*)=O; synonyms 3-O-[Rib-ol-P-Rib-ol-P-3-beta-D-GalNAc-(1->3)-beta-D-GlcNAc-(1->4)-O-6-P-alpha-D-Man]-L-serine residue; ChEBI 142401
3-O-[(D-ribitylphospho)2-3-N-acetyl-beta-D-galactosaminyl-(1->3)-N-acetyl-beta-D-glucosaminyl-(1->4)-O-6-phospho-alpha-D-mannosyl]-L-threonine residue (cpd38180): formula C36H63N3O34P3R2, charge -3; SMILES *[NH2+][C@H](C(*)=O)[C@@H](C)O[C@H]1O[C@H](COP(=O)([O-])[O-])[C@@H](O[C@@H]2O[C@H](CO)[C@@H](O)[C@H](O[C@@H]3O[C@H](CO)[C@H](O)[C@H](OP(=O)([O-])OC[C@@H](O)[C@@H](O)[C@@H](O)COP(=O)([O-])OC[C@@H](O)[C@@H](O)[C@@H](O)CO)[C@H]3NC(C)=O)[C@H]2NC(C)=O)[C@H](O)[C@@H]1O; synonyms 3-O-[Rib-ol-P-Rib-ol-P-3-beta-D-GalNAc-(1->3)-beta-D-GlcNAc-(1->4)-O-6-P-alpha-D-Man]-L-threonine residue; ChEBI 142403
3-O-[beta-D-xylosyl-(1->4)-(D-ribitylphospho)2-3-N-acetyl-beta-D-galactosaminyl-(1->3)-N-acetyl-beta-D-glucosaminyl-(1->4)-O-6-phospho-alpha-D-mannosyl]-L-serine residue (cpd38181): formula C40H69N3O38P3R2, charge -3; SMILES *[NH2+][C@@H](CO[C@H]1O[C@H](COP(=O)([O-])[O-])[C@@H](O[C@@H]2O[C@H](CO)[C@@H](O)[C@H](O[C@@H]3O[C@H](CO)[C@H](O)[C@H](OP(=O)([O-])OC[C@@H](O)[C@@H](O)[C@@H](O)COP(=O)([O-])OC[C@@H](O[C@@H]4OC[C@@H](O)[C@H](O)[C@H]4O)[C@@H](O)[C@@H](O)CO)[C@H]3NC(C)=O)[C@H]2NC(C)=O)[C@H](O)[C@@H]1O)C(*)=O; synonyms 3-O-[beta-D-Xyl-(1->4)-Rib-ol-P-Rib-ol-P-3-beta-D-GalNAc-(1->3)-beta-D-GlcNAc-(1->4)-O-6-P-alpha-D-Man]-L-serine residue; ChEBI 142404
3-O-[beta-D-xylosyl-(1->4)-(D-ribitylphospho)2-3-N-acetyl-beta-D-galactosaminyl-(1->3)-N-acetyl-beta-D-glucosaminyl-(1->4)-O-6-phospho-alpha-D-mannosyl]-L-threonine residue (cpd38182): formula C41H71N3O38P3R2, charge -3; SMILES *[NH2+][C@H](C(*)=O)[C@@H](C)O[C@H]1O[C@H](COP(=O)([O-])[O-])[C@@H](O[C@@H]2O[C@H](CO)[C@@H](O)[C@H](O[C@@H]3O[C@H](CO)[C@H](O)[C@H](OP(=O)([O-])OC[C@@H](O)[C@@H](O)[C@@H](O)COP(=O)([O-])OC[C@@H](O[C@@H]4OC[C@@H](O)[C@H](O)[C@H]4O)[C@@H](O)[C@@H](O)CO)[C@H]3NC(C)=O)[C@H]2NC(C)=O)[C@H](O)[C@@H]1O; synonyms 3-O-[beta-D-Xyl-(1->4)-Rib-ol-P-Rib-ol-P-3-beta-D-GalNAc-(1->3)-beta-D-GlcNAc-(1->4)-O-6-P-alpha-D-Man]-L-threonine residue; ChEBI 142405
3'-(5-phosphooxy-L-glutamate)adenylyl group (cpd38183): formula C15H19N6O12P2R, charge -2; SMILES *P(=O)([O-])OC[C@H]1O[C@@H](n2cnc3c(N)ncnc32)[C@H](O)[C@@H]1OC(=O)[C@@H]([NH3+])CCC(=O)OP(=O)([O-])[O-]; ChEBI 142449
3'-(4-phosphooxy-L-aspartate)adenylyl group (cpd38184): formula C14H16N6O12P2R, charge -3; SMILES *P(=O)([O-])OC[C@H]1O[C@@H](n2cnc3c(N)ncnc32)[C@H](O)[C@@H]1OC(=O)[C@@H](N)CC(=O)OP(=O)([O-])[O-]; ChEBI 142450
premutilin (cpd38186): formula C20H34O, charge 0; SMILES C=C[C@]1(C)C[C@@H](O)[C@]2(C)C(C)CC[C@]3(CCC[C@H]32)[C@@H](C)C1; InChIKey OPVUAGGKMBXOGV-IQWJVPKTSA-N; synonyms (3aR,4S,6S,8R,9R,9aR)-4,6,9,10-tetramethyl-6-vinyldecahydro-3a,9-propanocyclopentacycloocten-8-ol; ChEBI 142455; reaction: H2O + mutildienyl diphosphate <=> PPi + premutilin (rxn54376)
cyclic hexaadenylate (cpd38187): formula C60H66N30O36P6, charge -6; SMILES Nc1ncnc2c1ncn2[C@@H]1O[C@@H]2COP(=O)([O-])O[C@H]3[C@@H](O)[C@H](n4cnc5c(N)ncnc54)O[C@@H]3COP(=O)([O-])O[C@H]3[C@@H](O)[C@H](n4cnc5c(N)ncnc54)O[C@@H]3COP(=O)([O-])O[C@H]3[C@@H](O)[C@H](n4cnc5c(N)ncnc54)O[C@@H]3COP(=O)([O-])O[C@H]3[C@@H](O)[C@H](n4cnc5c(N)ncnc54)O[C@@H]3COP(=O)([O-])O[C@H]3[C@@H](O)[C@H](n4cnc5c(N)ncnc54)O[C@@H]3COP(=O)([O-])O[C@H]2[C@H]1O; InChIKey HGZSDNLBIZFIHC-WPYUWTNHSA-H; synonyms c-A6; ChEBI 142456; reaction: 6 ATP => 6 PPi + cyclic hexaadenylate (rxn54441)
5'-hydroxy-diadenylate 2',3'-cylic phosphate (cpd38189): formula C20H22N10O12P2, charge -2; SMILES Nc1ncnc2c1ncn2[C@@H]1O[C@H](CO)[C@@H](OP(=O)([O-])OC[C@H]2O[C@@H](n3cnc4c(N)ncnc43)[C@@H]3OP(=O)([O-])O[C@@H]32)[C@H]1O; InChIKey ZKDCIJKZCQKMKS-XPWFQUROSA-L; ChEBI 142458; reaction: cyclic tetraadenylate <=> 2 5'-hydroxy-diadenylate 2',3'-cylic phosphate (rxn54391)
a mycoketide-CoA (cpd38192): formula C47H83N7O16P3RS, charge -4; SMILES *C[C@H](C)CCC[C@H](C)CCC[C@H](C)CCC[C@H](C)CCC[C@H](C)CCCSCCNC(=O)CCNC(=O)[C@H](O)C(C)(C)COP(=O)([O-])OP(=O)([O-])OC[C@H]1O[C@@H](n2cnc3c(N)ncnc32)[C@H](O)[C@@H]1OP(=O)([O-])[O-]; ChEBI 142474; reaction: 22 NADPH + 32 H+ + 5 Malonyl-CoA + 5 D-methylmalonyl-CoA + C26-CoA <=> 11 H2O + 22 NADP + 10 CoA + 10 CO2 + a mycoketide-CoA (rxn54394)